MNXR133056: CTP synthase (glutamine hydrolyzing)

Reaction: L-glutamine hydroxamate (MNXM147132) + H2O (WATER) = H(+) (MNXM1) + hydroxylamine (MNXM730229) + L-glutamate (MNXM741173)
Mass and charge balanced.
Compounds:
- L-glutamine hydroxamate (MNXM147132; chebi:85433), C5H10N2O4, charge 0, SMILES [NH3+][C@@H](CCC(=O)NO)C(=O)[O-]
- H2O (WATER; mnx:WATER), H2O, charge 0, SMILES [H]O[H]
- H(+) (MNXM1; mnx:PROTON), H, charge 1, SMILES [H+]
- hydroxylamine (MNXM730229; chebi:15429), H3NO, charge 0, SMILES [H]ON([H])[H]
- L-glutamate (MNXM741173; chebi:29985), C5H8NO4, charge -1, SMILES [NH3+][C@@H](CCC(=O)[O-])C(=O)[O-]
EC numbers: 6.3.4.2 (CTP synthase (glutamine hydrolyzing))

The same reaction in each source database:
- MetaCyc RXN1R65-43: L-glutamate gamma-monohydroxamate + H2O => L-glutamate + hydroxylamine + H+
- SABIO-RK 6921: H2O + L-gamma-Glutamyl hydroxamate = L-Glutamate + Hydroxylamine
